MNXR131674: reaction in the MetaNetX namespace

Reaction: S-adenosyl-L-homocysteine + WGGYSR(asymmetric omega-N,N-dimethylarginine)GGYGGW = (S)-S-adenosyl-L-methionine + WGGYSR(omega-N-monomethylarginine)GGYGGW
Not balanced or not checked.
EC numbers: 2.1.1

The same reaction in each source database:
- SABIO-RK 13009: S-Adenosyl-L-methionine + WGGYSR(omega-N-monomethylarginine)GGYGGW = S-Adenosyl-L-homocysteine + WGGYSR(asymmetric omega-N,N-dimethylarginine)GGYGGW
